Organism: Serratia proteamaculans (strain 568)

Sub-pathway: isopentenyl diphosphate from 1-deoxy-D-xylulose 5-phosphate
Step 1 of 6: 1-deoxy-D-xylulose 5-phosphate reductoisomerase, gene dxr (Spro_3786), UniProt A8GIE2, EC 1.1.1.267
  1-deoxy-D-xylulose 5-phosphate + NADPH + H(+) => 2-C-methyl-D-erythritol 4-phosphate + NADP(+) [RHEA:13717]
  Cofactors: Mg(2+), Mn(2+)
  Evidence for the pathway: by sequence model
Step 2 of 6: 2-C-methyl-D-erythritol 4-phosphate cytidylyltransferase, gene ispD (Spro_0826), UniProt A8G9Z2, EC 2.7.7.60
  2-C-methyl-D-erythritol 4-phosphate + CTP + H(+) = 4-CDP-2-C-methyl-D-erythritol + diphosphate [RHEA:13429]
  Evidence for the pathway: by sequence model
Step 3 of 6: 4-diphosphocytidyl-2-C-methyl-D-erythritol kinase, gene ispE (Spro_1987), UniProt A8GDA0, EC 2.7.1.148
  4-CDP-2-C-methyl-D-erythritol + ATP = 4-CDP-2-C-methyl-D-erythritol 2-phosphate + ADP + H(+) [RHEA:18437]
  Function: Catalyzes the phosphorylation of the position 2 hydroxy group of 4-diphosphocytidyl-2C-methyl-D-erythritol.
  Evidence for the pathway: by sequence model
Step 4 of 6: 2-C-methyl-D-erythritol 2,4-cyclodiphosphate synthase, gene ispF (Spro_0827), UniProt A8G9Z3, EC 4.6.1.12
  4-CDP-2-C-methyl-D-erythritol 2-phosphate = 2-C-methyl-D-erythritol 2,4-cyclic diphosphate + CMP [RHEA:23864]
  Cofactors: a divalent metal cation
  Function: Involved in the biosynthesis of isopentenyl diphosphate (IPP) and dimethylallyl diphosphate (DMAPP), two major building blocks of isoprenoid compounds. Catalyzes the conversion of 4-diphosphocytidyl-2-C-methyl-D-erythritol 2-phosphate (CDP-ME2P) to 2-C-methyl-D-erythritol 2,4-cyclodiphosphate (ME-CPP) with a corresponding release of cytidine 5-monophosphate (CMP).
  Evidence for the pathway: by sequence model
Step 5 of 6: 4-hydroxy-3-methylbut-2-en-1-yl diphosphate synthase (flavodoxin), gene ispG (Spro_3609), UniProt A8GHW5, EC 1.17.7.3
  (2E)-4-hydroxy-3-methylbut-2-enyl diphosphate + oxidized [flavodoxin] + H2O + 2 H(+) = 2-C-methyl-D-erythritol 2,4-cyclic diphosphate + reduced [flavodoxin] [RHEA:43604]
  Cofactors: [4Fe-4S] cluster
  Evidence for the pathway: by sequence model
Step 6 of 6: 4-hydroxy-3-methylbut-2-enyl diphosphate reductase, gene ispH (Spro_0701), UniProt A8G9L7, EC 1.17.7.4
  isopentenyl diphosphate + 2 oxidized [2Fe-2S]-[ferredoxin] + H2O = (2E)-4-hydroxy-3-methylbut-2-enyl diphosphate + 2 reduced [2Fe-2S]-[ferredoxin] + 2 H(+) [RHEA:24488]
  dimethylallyl diphosphate + 2 oxidized [2Fe-2S]-[ferredoxin] + H2O = (2E)-4-hydroxy-3-methylbut-2-enyl diphosphate + 2 reduced [2Fe-2S]-[ferredoxin] + 2 H(+) [RHEA:24825]
  Cofactors: [4Fe-4S] cluster
  Evidence for the pathway: by sequence model

Pathway: isopentenyl diphosphate biosynthesis via DXP pathway (isoprenoid biosynthesis) in Serratia proteamaculans (strain 568).
